Text mining of the figure suggests these Homo sapiens genes: KRT19, CAT, RAC1, NUMB, LEF1, TCF7

Caption: Schematic diagram of the molecular function of KRT19 as a regulator of cancer properties through differential modulation of the Wnt/β-catenin/Notch signaling pathway in colon and breast cancers. KRT19 directly interacts with only β-catenin to regulate Wnt/Notch signaling pathway and control cancer properties in colorectal cancer (a). KRT19 directly binds to the β-catenin/RAC1 complex to regulate NUMB transcriptional activity, which is an upstream inhibitor of the Notch signaling pathway and negatively regulates breast cancer properties (b).
Paper: Opposing Regulation of Cancer Properties via KRT19-Mediated Differential Modulation of Wnt/β-Catenin/Notch Signaling in Breast and Colon Cancers. Subbroto Kumar Saha, et al. Cancers (Basel). 2019 Jan;11(1):99. PMC6357186, F6
Pathway figure: KRT19 and Wnt/beta-catenin/Notch signaling pathway in colon and breast cancers
